MNXR137501: Elongation-2-for-methoxy-meroacid-1

Reaction: cis-19-cis-37-C56oyl-ACP + 8 CO2 + 8 NADP(+) + 8 ACP + 8 NAD(+) + 8 H2O = 8 NADH + 8 Malonyl-acyl-carrierprotein- + 8 NADPH + cis-19-cis-37-C38oyl-ACP
Not balanced or not checked.

The same reaction in each source database:
- ModelSEED rxn13458 (Elongation-2-for-methoxy-meroacid-1; EL2MMER1): 8 NADH + 8 NADPH + 16 H+ + 8 Malonyl-acyl-carrierprotein- + cis-19-cis-37-C38oyl-ACP = 8 H2O + 8 NAD + 8 NADP + 8 CO2 + 8 ACP + cis-19-cis-37-C56oyl-ACP
